Oxidopamine (part 1 of 2)
Homo sapiens, Comparative Toxicogenomics Database, MeSH D016627

Oxidopamine results in increased expression of mRNA:
- DDIT3, FIBIN, MT1E, MT1G, MT2A, SNAI3 (PMID 32870474)
- AKR1C3, GCLM, HMOX1, NQO1, TXNRD1 (PMID 33486071)
- CD2AP, SH3KBP1 (PMID 18535749)
- HPGD, PTGER4 (PMID 31247335)
- HSPA8, HTRA2 (PMID 19763263)
- BAX (PMID 31176653)
- MMP9 (PMID 19962414)
- PARK7 (PMID 18377993)
- PTGS2 (PMID 20851755)

Oxidopamine results in increased expression of protein:
- CYBB, NOS1, NOS2, PTGS2 (PMID 17855475)
- ACTA2, IL17A, TNF (PMID 39617346)
- HAX1, HTRA2, SPG7 (PMID 19763263)
- AKR1C3, PTGFR (PMID 33486071)
- BAX, PARP1 (PMID 31176653)
- DNM1L, FIS1 (PMID 31705926)
- PARK7 (PMID 18377993)

Oxidopamine results in decreased expression of protein:
- BCL2, GCLC, GCLM, GSR, SOD1 (PMID 25446857)
- MFN2, OPA1 (PMID 31705926)
- GSTP1 (PMID 25271104)
- HMOX1 (PMID 17855475)
- NFKBIA (PMID 20851755)
- PINK1 (PMID 30707903)
- PRKN (PMID 28688199)
- SIRT1 (PMID 18675900)
- TIMP2 (PMID 19883732)

Oxidopamine results in decreased expression of mRNA:
- APOD, CTSD (PMID 33160981)
- IDH3A, PDHB (PMID 19763263)
- BCL2 (PMID 31176653)
- MIR107 (PMID 31778666)
- TIMP2 (PMID 19883732)

Oxidopamine affects the localization of protein:
- BAX, DNM1L (PMID 22821850)
- AIFM1 (PMID 12880480)
- NFE2L2 (PMID 33486071)
- PARK7 (PMID 18377993)
- RELA (PMID 31247335)

Oxidopamine results in increased phosphorylation of protein:
- MAPK1, MAPK3 (PMID 24997245)
- MAPK8, MAPK9 (PMID 18675900)
- JUN (PMID 14599342)
- NFKBIA (PMID 31247335)

Oxidopamine results in increased cleavage of protein:
- CASP7, CASP9 (PMID 32167238)
- CASP3 (PMID 25271104)
- PARP1 (PMID 25446857)

Oxidopamine results in increased activity of protein:
- CASP3 (PMID 18201823)
- CASP9 (PMID 19780897)
- RELA (PMID 20851755)

Oxidopamine affects the expression of protein:
- HES1, NOTCH1 (PMID 31778666)

Oxidopamine affects the activity of protein:
- CASP3 (PMID 31778666)

Oxidopamine results in decreased activity of protein:
- CAT (PMID 38056806)

Oxidopamine affects the cleavage of protein:
- PARP1 (PMID 38056806)

Oxidopamine affects the expression of protein alternative form:
- PRKN (PMID 28688199)

Oxidopamine results in increased expression of mRNA alternative form:
- SNCA (PMID 19857570)

Interactions in context:
- Acyclovir inhibits the reaction [Oxidopamine results in increased expression of ACTA2 protein] (PMID 39617346)
- alpha-iso-cubebenol inhibits the reaction [Oxidopamine affects the localization of AIFM1 protein] (PMID 24997245)
- Selegiline inhibits the reaction [Oxidopamine affects the localization of AIFM1 protein] (PMID 12880480)
- Celecoxib inhibits the reaction [Oxidopamine results in decreased expression of APOD mRNA] (PMID 33160981)
- aureusidin inhibits the reaction [Oxidopamine results in increased expression of BAX mRNA] (PMID 38056806)
- aureusidin inhibits the reaction [Oxidopamine results in increased expression of BAX protein] (PMID 38056806)
- tricetin inhibits the reaction [Oxidopamine results in increased expression of BAX mRNA] (PMID 31176653)
- tricetin inhibits the reaction [Oxidopamine results in increased expression of BAX protein] (PMID 31176653)
- Valproic Acid inhibits the reaction [Oxidopamine results in increased expression of BAX protein] (PMID 32167238)
- aureusidin inhibits the reaction [Oxidopamine results in decreased expression of BCL2 mRNA] (PMID 38056806)
- aureusidin inhibits the reaction [Oxidopamine results in decreased expression of BCL2 protein] (PMID 38056806)
- PINK1 protein affects the reaction [salvin inhibits the reaction [Oxidopamine results in decreased expression of BCL2 protein]] (PMID 30707903)
- pyrazolanthrone inhibits the reaction [Oxidopamine results in decreased expression of BCL2 protein] (PMID 25446857)
- salvin inhibits the reaction [Oxidopamine results in decreased expression of BCL2 protein] (PMID 25446857, 30707903)
- SB 203580 inhibits the reaction [Oxidopamine results in decreased expression of BCL2 protein] (PMID 25446857)
- tricetin inhibits the reaction [Oxidopamine results in decreased expression of BCL2 mRNA] (PMID 31176653)
- tricetin inhibits the reaction [Oxidopamine results in decreased expression of BCL2 protein] (PMID 31176653)
- aureusidin inhibits the reaction [Oxidopamine results in increased cleavage of and results in increased activity of CASP3 protein] (PMID 38056806)
- Caffeine inhibits the reaction [Oxidopamine results in increased activity of CASP3 protein] (PMID 18201823)
- ginsenoside Rb1 inhibits the reaction [Oxidopamine results in increased activity of CASP3 protein] (PMID 19781563)
- GSTP1 mutant form inhibits the reaction [salvin inhibits the reaction [Oxidopamine results in increased cleavage of CASP3 protein]] (PMID 25271104)
- MIR107 mRNA affects the reaction [Oxidopamine affects the activity of CASP3 protein] (PMID 31778666)
- OPA1 protein affects the reaction [salvin inhibits the reaction [Oxidopamine results in increased cleavage of CASP3 protein]] (PMID 31705926)
- Oxidopamine results in increased cleavage of and results in increased activity of CASP3 protein (PMID 38056806)
- Oxidopamine results in increased expression of and results in increased activity of CASP3 protein (PMID 31176653)
- PINK1 protein affects the reaction [salvin inhibits the reaction [Oxidopamine results in increased cleavage of CASP3 protein]] (PMID 30707903)
- pinostilbene inhibits the reaction [Oxidopamine results in increased activity of CASP3 protein] (PMID 19443200)
- Plant Extracts inhibits the reaction [Oxidopamine results in increased activity of CASP3 protein] (PMID 20040370)
- puag-haad inhibits the reaction [Oxidopamine results in increased activity of CASP3 protein] (PMID 18675900)
- pyrazolanthrone inhibits the reaction [Oxidopamine results in increased cleavage of CASP3 protein] (PMID 25446857)
- Resveratrol inhibits the reaction [Oxidopamine results in increased activity of CASP3 protein] (PMID 18675900, 19443200)
- salvin inhibits the reaction [Oxidopamine results in increased cleavage of CASP3 protein] (PMID 25271104, 25446857, 30707903)
- SB 203580 inhibits the reaction [Oxidopamine results in increased cleavage of CASP3 protein] (PMID 25446857)
- sulforaphane inhibits the reaction [Oxidopamine results in increased activity of CASP3 protein] (PMID 19780897)
- tricetin inhibits the reaction [Oxidopamine results in increased expression of and results in increased activity of CASP3 protein] (PMID 31176653)
- Valproic Acid inhibits the reaction [Oxidopamine results in increased cleavage of CASP3 protein] (PMID 32167238)
- Valproic Acid inhibits the reaction [Oxidopamine results in increased cleavage of CASP7 protein] (PMID 32167238)
- sulforaphane inhibits the reaction [Oxidopamine results in increased activity of CASP9 protein] (PMID 19780897)
- Valproic Acid inhibits the reaction [Oxidopamine results in increased cleavage of CASP9 protein] (PMID 32167238)
- aureusidin inhibits the reaction [Oxidopamine results in decreased activity of CAT protein] (PMID 38056806)
- COMT protein results in increased methylation of Oxidopamine (PMID 11160877)
- Celecoxib inhibits the reaction [Oxidopamine results in decreased expression of CTSD mRNA] (PMID 33160981)
- N-(4-O-glycerol-3-methoxybenzyl)nonivamide inhibits the reaction [Oxidopamine results in increased expression of CYBB protein] (PMID 17855475)
- aureusidin inhibits the reaction [Oxidopamine results in increased expression of and affects the localization of CYCS protein] (PMID 38056806)
- Oxidopamine results in increased expression of and affects the localization of CYCS protein (PMID 38056806)
- 3-(2,4-dichloro-5-methoxyphenyl)-2-sulfanyl-4(3H)-quinazolinone inhibits the reaction [Oxidopamine affects the localization of DNM1L protein] (PMID 22821850)
- salvin inhibits the reaction [Oxidopamine results in increased expression of FIS1 protein] (PMID 31705926)
- salvin inhibits the reaction [Oxidopamine results in decreased expression of GCLC protein] (PMID 25446857)
- AL 8810 inhibits the reaction [fluprostenol promotes the reaction [Oxidopamine results in increased expression of GCLM mRNA]] (PMID 33486071)
- fluprostenol promotes the reaction [Oxidopamine results in increased expression of GCLM mRNA] (PMID 33486071)
- PTGFR protein affects the reaction [fluprostenol promotes the reaction [Oxidopamine results in increased expression of GCLM mRNA]] (PMID 33486071)
- salvin inhibits the reaction [Oxidopamine results in decreased expression of GCLM protein] (PMID 25446857)
- GDNF protein affects the susceptibility to Oxidopamine (PMID 12213621)
- GDNF protein inhibits the reaction [Oxidopamine results in decreased secretion of Dopamine] (PMID 12213621)
- salvin inhibits the reaction [Oxidopamine results in decreased expression of GSR protein] (PMID 25446857)
- 2-(4-morpholinyl)-8-phenyl-4H-1-benzopyran-4-one inhibits the reaction [salvin inhibits the reaction [Oxidopamine results in decreased expression of GSTP1 protein]] (PMID 25271104)
- GSTP1 mutant form inhibits the reaction [salvin inhibits the reaction [Oxidopamine results in decreased expression of GSTP1 protein]] (PMID 25271104, 25271104)
- salvin inhibits the reaction [Oxidopamine results in decreased expression of GSTP1 protein] (PMID 25271104)
- MIR107 mRNA affects the reaction [Oxidopamine affects the expression of HES1 protein] (PMID 31778666)
- PDCD10 protein affects the reaction [MIR107 mRNA affects the reaction [Oxidopamine affects the expression of HES1 protein]] (PMID 31778666)
- AL 8810 inhibits the reaction [fluprostenol promotes the reaction [Oxidopamine results in increased expression of HMOX1 mRNA]] (PMID 33486071)
- fluprostenol promotes the reaction [Oxidopamine results in increased expression of HMOX1 mRNA] (PMID 33486071)
- N-(4-O-glycerol-3-methoxybenzyl)nonivamide inhibits the reaction [Oxidopamine results in decreased expression of HMOX1 protein] (PMID 17855475)
- PTGFR protein affects the reaction [fluprostenol promotes the reaction [Oxidopamine results in increased expression of HMOX1 mRNA]] (PMID 33486071)
- Acyclovir inhibits the reaction [Oxidopamine results in increased expression of IL17A protein] (PMID 39617346)
- Apomorphine inhibits the reaction [Oxidopamine results in increased phosphorylation of JUN protein] (PMID 14599342)
- pinostilbene inhibits the reaction [Oxidopamine results in increased phosphorylation of JUN protein] (PMID 19443200)
- puag-haad inhibits the reaction [Oxidopamine results in increased phosphorylation of JUN protein] (PMID 18675900)
- KEAP1 mRNA affects the susceptibility to Oxidopamine (PMID 16092930)
- 2-(2-amino-3-methoxyphenyl)-4H-1-benzopyran-4-one inhibits the reaction [Oxidopamine results in increased phosphorylation of MAPK1 protein] (PMID 33486071)
- AL 8810 inhibits the reaction [Oxidopamine results in increased phosphorylation of MAPK1 protein] (PMID 33486071)
- alpha-iso-cubebenol inhibits the reaction [Oxidopamine results in increased phosphorylation of MAPK1 protein] (PMID 24997245)
- fluprostenol promotes the reaction [Oxidopamine results in increased phosphorylation of MAPK1 protein] (PMID 33486071)
- 2-(2-amino-3-methoxyphenyl)-4H-1-benzopyran-4-one inhibits the reaction [Oxidopamine results in increased phosphorylation of MAPK3 protein] (PMID 33486071)
- AL 8810 inhibits the reaction [Oxidopamine results in increased phosphorylation of MAPK3 protein] (PMID 33486071)
- alpha-iso-cubebenol inhibits the reaction [Oxidopamine results in increased phosphorylation of MAPK3 protein] (PMID 24997245)
- fluprostenol promotes the reaction [Oxidopamine results in increased phosphorylation of MAPK3 protein] (PMID 33486071)
- puag-haad inhibits the reaction [Oxidopamine results in increased phosphorylation of MAPK8 protein] (PMID 18675900)
- pyrazolanthrone inhibits the reaction [Oxidopamine results in increased phosphorylation of MAPK8 protein] (PMID 31176653)
- tricetin inhibits the reaction [Oxidopamine results in increased phosphorylation of MAPK8 protein] (PMID 31176653)
- puag-haad inhibits the reaction [Oxidopamine results in increased phosphorylation of MAPK9 protein] (PMID 18675900)
- salvin inhibits the reaction [Oxidopamine results in decreased expression of MFN2 protein] (PMID 31705926)
- MIR107 mRNA affects the reaction [Oxidopamine affects the expression of NOTCH1 protein] (PMID 31778666)
- Oxidopamine affects the reaction [MIR107 mRNA binds to PDCD10 3' UTR] (PMID 31778666)
- [Oxidopamine affects the reaction [MIR107 mRNA binds to PDCD10 3' UTR]] which affects the expression of PDCD10 mRNA (PMID 31778666)
- [Oxidopamine affects the reaction [MIR107 mRNA binds to PDCD10 3' UTR]] which affects the expression of PDCD10 protein (PMID 31778666)
- PDCD10 protein affects the reaction [MIR107 mRNA affects the reaction [Oxidopamine affects the expression of NOTCH1 protein]] (PMID 31778666)
- [Oxidopamine co-treated with Celecoxib] results in increased expression of MITF mRNA (PMID 33160981)
- Oxidopamine promotes the reaction [Celecoxib results in increased expression of MITF mRNA] (PMID 33160981)
- 2-(4-morpholinyl)-8-phenyl-4H-1-benzopyran-4-one inhibits the reaction [Oxidopamine results in increased expression of MMP9 mRNA] (PMID 19962414)
- Acetylcysteine inhibits the reaction [Oxidopamine results in increased expression of MMP9 mRNA] (PMID 19962414)
- SB 203580 inhibits the reaction [Oxidopamine results in increased expression of MMP9 mRNA] (PMID 19962414)
- 2-(2-amino-3-methoxyphenyl)-4H-1-benzopyran-4-one inhibits the reaction [Oxidopamine affects the localization of NFE2L2 protein] (PMID 33486071)
- [2-tert-butylhydroquinone results in increased expression of NFE2L2 protein] which results in decreased susceptibility to Oxidopamine (PMID 16092930)
- AL 8810 inhibits the reaction [Oxidopamine affects the localization of NFE2L2 protein] (PMID 33486071)
- [linsidomine results in increased expression of NFE2L2 protein] which results in decreased susceptibility to Oxidopamine (PMID 16092930)
- NFE2L2 protein results in decreased susceptibility to Oxidopamine (PMID 16092930)
- N-(4-O-glycerol-3-methoxybenzyl)nonivamide inhibits the reaction [Oxidopamine results in increased expression of NOS1 protein] (PMID 17855475)
- N-(4-O-glycerol-3-methoxybenzyl)nonivamide inhibits the reaction [Oxidopamine results in increased expression of NOS2 protein] (PMID 17855475)
- AL 8810 inhibits the reaction [fluprostenol promotes the reaction [Oxidopamine results in increased expression of NQO1 mRNA]] (PMID 33486071)
- fluprostenol promotes the reaction [Oxidopamine results in increased expression of NQO1 mRNA] (PMID 33486071)
- PTGFR protein affects the reaction [fluprostenol promotes the reaction [Oxidopamine results in increased expression of NQO1 mRNA]] (PMID 33486071)
- Oxidopamine results in increased expression of and results in increased activity of NQO2 protein (PMID 39271030)
- OPA1 protein affects the reaction [salvin inhibits the reaction [Oxidopamine results in increased cleavage of PARP1 protein]] (PMID 31705926)
- salvin inhibits the reaction [Oxidopamine results in decreased expression of OPA1 protein] (PMID 31705926)
- Oxidopamine promotes the reaction [Quinones binds to PARK7 protein] (PMID 20851755)
- PARK7 protein results in decreased susceptibility to Oxidopamine (PMID 18377993)
- aureusidin inhibits the reaction [Oxidopamine affects the cleavage of PARP1 protein] (PMID 38056806)
- PINK1 protein affects the reaction [salvin inhibits the reaction [Oxidopamine results in increased cleavage of PARP1 protein]] (PMID 30707903)
- pyrazolanthrone inhibits the reaction [Oxidopamine results in increased cleavage of PARP1 protein] (PMID 25446857)
- salvin inhibits the reaction [Oxidopamine results in increased cleavage of PARP1 protein] (PMID 25446857, 30707903, 31705926)
- SB 203580 inhibits the reaction [Oxidopamine results in increased cleavage of PARP1 protein] (PMID 25446857)
- TH protein inhibits the reaction [Oxidopamine results in increased cleavage of PARP1 protein] (PMID 19815691)
- tricetin inhibits the reaction [Oxidopamine results in increased expression of PARP1 protein] (PMID 31176653)
- PINK1 protein affects the reaction [salvin inhibits the reaction [Oxidopamine results in decreased expression of PRKN protein]] (PMID 30707903)
- PINK1 protein affects the reaction [salvin inhibits the reaction [Oxidopamine results in decreased expression of VDAC1 protein]] (PMID 30707903)
- salvin inhibits the reaction [Oxidopamine results in decreased expression of PINK1 protein] (PMID 30707903)
- PRKN protein inhibits the reaction Oxidopamine (PMID 15198987)
- salvin inhibits the reaction [Oxidopamine results in decreased expression of PRKN protein] (PMID 30707903)
- Tretinoin affects the reaction [Oxidopamine affects the expression of PRKN protein alternative form] (PMID 28688199)
- PTGFR protein affects the reaction [fluprostenol promotes the reaction [Oxidopamine results in increased expression of TXNRD1 mRNA]] (PMID 33486071)
- N-(4-O-glycerol-3-methoxybenzyl)nonivamide inhibits the reaction [Oxidopamine results in increased expression of PTGS2 protein] (PMID 17855475)
- N-(1-(4-(5-chloro-2-oxo-2,3-dihydro-1H-benzo(d)imidazol-1-yl)piperidin-1-yl)propan-2-yl)-2-naphthamide inhibits the reaction [Oxidopamine affects the localization of RELA protein] (PMID 31247335)
- puag-haad inhibits the reaction [Oxidopamine results in decreased expression of SIRT1 protein] (PMID 18675900)
- SLC6A3 protein results in increased susceptibility to Oxidopamine (PMID 34252731)
- SNCA protein mutant form results in increased susceptibility to Oxidopamine (PMID 16297908)
- salvin inhibits the reaction [Oxidopamine results in decreased expression of SOD1 protein] (PMID 25446857)
- Oxidopamine promotes the reaction [SQSTM1 protein binds to and results in decreased activity of SQSTM1 protein] (PMID 26409479)
- [Oxidopamine co-treated with Celecoxib] results in increased expression of TFEB mRNA (PMID 33160981)
- Oxidopamine promotes the reaction [Celecoxib results in increased expression of TFEB mRNA] (PMID 33160981)
- TH protein affects the susceptibility to Oxidopamine (PMID 19815691)
- TIMP2 protein results in decreased susceptibility to Oxidopamine (PMID 19883732)
- Acyclovir inhibits the reaction [Oxidopamine results in increased expression of TNF protein] (PMID 39617346)
- TNFRSF1B protein results in decreased susceptibility to Oxidopamine (PMID 22110694)
- fluprostenol promotes the reaction [Oxidopamine results in increased expression of TXNRD1 mRNA] (PMID 33486071)
- Oxidopamine results in decreased expression of and results in decreased ubiquitination of VDAC1 protein (PMID 30707903)
- salvin inhibits the reaction [Oxidopamine results in decreased expression of and results in decreased ubiquitination of VDAC1 protein] (PMID 30707903)

Effects on cell and tissue processes:
- Apomorphine inhibits the reaction [Oxidopamine results in increased apoptotic DNA fragmentation], in Brain, Cell Line, Tumor (PMID 14599342)
- Oxidopamine results in increased apoptotic DNA fragmentation, in Sympathetic Nervous System, Cell Line, Tumor (PMID 19780897)
- Oxidopamine results in increased apoptotic DNA fragmentation, in Brain, Cell Line, Tumor (PMID 14599342)
- sulforaphane inhibits the reaction [Oxidopamine results in increased apoptotic DNA fragmentation], in Sympathetic Nervous System, Cell Line, Tumor (PMID 19780897)
- alpha-iso-cubebenol inhibits the reaction [Oxidopamine results in increased apoptotic process], in Neurons, Cell Line, Tumor (PMID 24997245)
- Apomorphine inhibits the reaction [Oxidopamine results in increased apoptotic process], in Brain, Cell Line, Tumor (PMID 14599342)
